EC 3.7.1.7: beta-diketone hydrolase

Other names: oxidized PVA hydrolase
Class: Hydrolases (EC 3.-.-.-) > Acting on carbon-carbon bonds (EC 3.7.-.-) > In ketonic substances (EC 3.7.1.-)
Reaction catalysed:
- nonane-4,6-dione + H2O = pentan-2-one + butanoate + H(+)
Rhea reactions: nonane-4,6-dione + H2O = pentan-2-one + butanoate + H(+) (RHEA:11908)
Comments:
- Also acts on the product of the action of EC 1.1.3.18 on polyvinyl alcohols.
- Involved in the bacterial degradation of polyvinyl alcohol.

Swiss-Prot proteins (2 in 2 organisms):
- Pseudomonas sp: pvaB (Q9LCQ7)
- Sphingopyxis sp. (strain 113P3): oph (Q588Z2)
